EC 1.12.7.2: ferredoxin hydrogenase (BRENDA) (part 1 of 3)
Synonyms: bidirectional hydrogenase, C-MBH, CpI, DDH, EC 1.12.1.1, EC 1.12.7.1, EC 1.18.3.1, EC 1.18.99.1, EC 1.98.1.1, Ech hydrogenase, EHb, EhbM, EhbN, energy-conserving hydrogenase B, Fe hydrogenlyase, Fe-Fe hydrogenase, Fe-H2ase, Fe-hydrogenase, ferredoxin-dependent [FeFe] hydrogenase, ferredoxin-dependent [FeFe]-hydrogenase, H2 oxidizing hydrogenase, H2 producing hydrogenase [ambiguous], HYD1, HYD2, hydA, HydA1, HydA2, hydrogen-lyase [ambiguous], hydrogenase (ferredoxin), hydrogenase I, hydrogenase II, hydrogenase of the Fe-only type, hydrogenlyase, hydrogenlyase [ambiguous], Mbh, MbhJ, MbhJKLN, MbhK, MbhL, MDH, membrane bound NiFe hydrogenase, membrane-bound hydrogenase, NiFe hydrogenase, reversible Fe-hydrogenase, uptake hydrogenase [ambiguous], [FeFe] hydrogenase, [FeFe]-hydrogenase, [Fe]-hydrogenase, [Ni-Fe] hydrogenase, [NiFeSe] Hase, [NiFeSe] hydrogenase
BRENDA pathways: hydrogen production; sulfate reduction
MetaCyc pathways: L-glutamate degradation VII (to butanoate); hydrogen oxidation II (aerobic, NAD); hydrogen production II; hydrogen production III; hydrogen production VI; hydrogen production VIII; sulfur reduction III; superpathway of fermentation (Chlamydomonas reinhardtii)

Bryant, F.O.; Adams, M.W.W. Characterization of hydrogenase from the hyperthermophilic archaebacterium, Pyrococcus furiosus (1989), J. Biol. Chem., 264, 5070-5079.
Organisms: Pyrococcus furiosus
Protein: strain DSM 3638
Natural substrates and products: H2 + oxidized ferredoxin <=> H+ + reduced ferredoxin
Substrates and products: H2 + electron acceptor <=> H+ + reduced electron acceptor (methylene blue as electron acceptor); H2 + electron acceptor <=> H+ + reduced electron acceptor (methyl viologen as electron acceptor)
Metals and ions: Fe (31 atoms per mol); Ni (0.98 atoms per mol enzyme)
Inhibitors (-): O2 (reversible inhibition)
Subunits: hexamer (alpha, beta, gamma, 2 * 46000 + 2 * 27000 + 2 * 24000, SDS-PAGE)
Molecular weight: 24000 Da (alpha, beta, gamma, 2 * 46000 + 2 * 27000 + 2 * 24000, SDS-PAGE); 27000 Da (alpha, beta, gamma, 2 * 46000 + 2 * 27000 + 2 * 24000, SDS-PAGE); 46000 Da (alpha, beta, gamma, 2 * 46000 + 2 * 27000 + 2 * 24000, SDS-PAGE); 185000 Da (gel filtration)
Temperature optimum: 95 °C (hydrogen evolution); 95 °C (above 95°C, hydrogen oxidation)
Thermal stability: 100 °C (most of activity is retained after 1 h incubation)

Fontecilla-Camps, J.C.; Frey, M.; Garcin, E.; Hatchikian, C.; Montet, Y.; Piras, C.; Vernede, X.; Volbeda, A. Hydrogenase: a hydrogen-metabolizing enzyme. What do the crystal structures tell us about its mode of action? (1997), Biochimie, 79, 661-666.
Organisms: Megalodesulfovibrio gigas
Metals and ions: Fe (12 iron atoms per molecule); Ni (1 Ni atom per mol, redox active Ni-site)
Storage: crystals are stabilized with glycerol and stored under strict anaerobic conditions or in liquid nitrogen after flash-cooling

Ma, K.; Weiss, R.; Adams, M.W.W. Characterization of hydrogenase II from the hyperthermophilic archaeon Pyrococcus furiosus and assessment of its role in sulfur reduction (2000), J. Bacteriol., 182, 1864-1871.
Organisms: Pyrococcus furiosus
Protein: strain DSM 3638; hydrogenase II
Substrates and products: H+ + NADH <=> H2 + NAD+; H+ + reduced methyl viologen -> H2 + oxidized methyl viologen; H2 + electron acceptor <=> H+ + reduced electron acceptor (methyl viologen as electron acceptor); H2 + electron acceptor <=> H+ + reduced electron acceptor (benzyl viologen as electron acceptor); H2 + electron acceptor <=> H+ + reduced electron acceptor (NADP+ as electron acceptor); H2 + NAD+ <=> H+ + NADH; ferredoxin is not an efficient electron carrier for both hydrogenases; S + NADPH -> H2S + NADP+
Cofactors: FAD (putative nucleotide-binding site in the gamma subunit); FAD (hydrogenase II, 0.83 mol per mol heterotetramer); NADH (putative nucleotide-binding site in the gamma subunit); NADPH (putative nucleotide-binding site in the gamma subunit)
Metals and ions: Fe (five [4Fe4S] clusters, 2 in the beta subunit and 3 in the delta subunit, additionally one [2Fe2S] cluster in the gamma subunit); Fe (21 atoms per mol heterotetramer); Ni (0.9 atoms per mol heterotetramer, NiFe-catalytic site in the alpha-subunit)
KM: 0.017 mM for NADP+; 0.07 mM for NADPH; 0.07 mM for NADH; 0.125 mM for NAD+; 0.2 mM for sulfur; 1 mM for methyl viologen (at 120 kPa H2); 1.25 mM for reduced methyl viologen
Specific activity: 0.02 µmol/min/mg (hydrogen production, oxidized ferredoxin as electron donor, hydrogenase II); 0.2 µmol/min/mg (sulfur reduction, hydrogenase II); 0.98 µmol/min/mg (hydrogen production, sodium dithionite as electron donor, hydrogenase II); 11 µmol/min/mg (hydrogen oxidation, methyl viologen as electron acceptor, hydrogenase II); 40 µmol/min/mg (hydrogen production, methyl viologen as electron donor, hydrogenase II); 131 µmol/min/mg (hydrogen oxidation, benzyl viologen as electron acceptor, hydrogenase II)
Localisation: cytoplasm
Subunits: octamer (alpha, beta, gamma, delta, 2 * 52000 + 2 * 39000 + 2 * 30000 + 2 * 24000, SDS-PAGE)
Molecular weight: 24000 Da (alpha, beta, gamma, delta, 2 * 52000 + 2 * 39000 + 2 * 30000 + 2 * 24000, SDS-PAGE); 30000 Da (alpha, beta, gamma, delta, 2 * 52000 + 2 * 39000 + 2 * 30000 + 2 * 24000, SDS-PAGE); 39000 Da (alpha, beta, gamma, delta, 2 * 52000 + 2 * 39000 + 2 * 30000 + 2 * 24000, SDS-PAGE); 52000 Da (alpha, beta, gamma, delta, 2 * 52000 + 2 * 39000 + 2 * 30000 + 2 * 24000, SDS-PAGE); 320000 Da (gel filtration)
Temperature optimum: 90 °C (above 90°C, hydrogenase II)
Thermal stability: 95 °C (50% inactivation after 6 h, hydrogenase II)

Meuer, J.; Bartoschek, S.; Koch, J.; Kunkel, A.; Hedderich, R. Purification and catalytic properties of Ech hydrogenase from Methanosarcina barkeri (1999), Eur. J. Biochem., 265, 325-335.
Organisms: Methanosarcina barkeri, Methanosarcina barkeri Fusaro / DSM 804
Natural substrates and products: H2 + oxidized ferredoxin <=> H+ + reduced ferredoxin [Methanosarcina barkeri]; major membrane protein in acetate-grown, methanol-grown or H2/CO2-grown cells [Methanosarcina barkeri, Methanosarcina barkeri Fusaro / DSM 804]
Substrates and products: H2 + electron acceptor <=> H+ + reduced electron acceptor (methylene blue as electron acceptor) [Methanosarcina barkeri]; H2 + electron acceptor <=> H+ + reduced electron acceptor (methyl viologen as electron acceptor) [Methanosarcina barkeri]
Metals and ions: Fe (11.3 mol non-heme iron per mol enzyme) [Methanosarcina barkeri]; Ni (0.9 mol Ni per mol enzyme) [Methanosarcina barkeri]
Inhibitors (-): O2 (90% inactivation after 30 min) [Methanosarcina barkeri]
KM: 0.001 mM for Ferredoxin [Methanosarcina barkeri]; 0.005 mM for H2 [Methanosarcina barkeri]; 0.0075 mM for reduced ferredoxin [Methanosarcina barkeri]
Specific activity: 50 µmol/min/mg (hydrogen oxidation, ferredoxin as electron acceptor) [Methanosarcina barkeri]; 53 µmol/min/mg (hydrogen oxidation, methyl viologen as electron acceptor) [Methanosarcina barkeri]; 90 µmol/min/mg (hydrogen evolution, ferredoxin as electron donor) [Methanosarcina barkeri]; 123 µmol/min/mg (hydrogen oxidation, methylene blue as electron acceptor) [Methanosarcina barkeri]; 210 µmol/min/mg (hydrogen oxidation, benzyl viologen as electron acceptor) [Methanosarcina barkeri]
Localisation: membrane [Methanosarcina barkeri]
Oxidation stability: rapid inactivation under aerobic conditions [Methanosarcina barkeri]

Florin, L.; Tsokoglou, A.; Happe, T. A novel type of iron hydrogenase in the green alga Scenedesmus obliquus is linked to the photosynthetic electron transport chain (2001), J. Biol. Chem., 276, 6125-6132.
Organisms: Tetradesmus obliquus
Protein: wild-type Kützing 276-6
Natural substrates and products: H2 + oxidized ferredoxin <=> H+ + reduced ferredoxin (ferredoxin links the enzyme to photosynthesis)
Substrates and products: H2 + electron acceptor <=> H+ + reduced electron acceptor (methyl viologen as electron acceptor); H2 + oxidized methyl viologen <=> H+ + reduced methyl viologen
Metals and ions: Fe (the catalytic site is an H-cluster, containing a [4Fe4S] subcluster and a [2Fe] center)
Inhibitors (-): 2,5-dibromo-3-methyl-6-isopropyl-p-benzoquinone (inhibition of H2 production, photosystem 1 is involved in the supply of electrons to the hydrogenase); CO (strong inhibition); O2 (strong inhibition); sulfo-disalicylidinepropandiamine (hydrogenase activity is reduced up to 30-fold)
KM: 0.8 mM for methyl viologen
Specific activity: 700 µmol/min/mg (hydrogen evolution)
Localisation: chloroplast
Subunits: monomer (1 * 44000, SDS-PAGE)
Molecular weight: 44000 Da (1 * 44000, SDS-PAGE); 44500 Da (gel filtration and SDS-PAGE)
pH optimum: 7.3
Temperature optimum: 60 °C
Oxidation stability: rapid inactivation under aerobic conditions
Cloning: expressed in Escherichia coli
Purification: strictly under anaerobic conditions

Pereira, A.S.; Tavares, P.; Moura, I.; Moura, J.J.; Huynh, B.H. Mossbauer characterization of the iron-sulfur clusters in Desulfovibrio vulgaris hydrogenase (2001), J. Am. Chem. Soc., 123, 2771-2782.
Organisms: Desulfovibrio vulgaris
Substrates and products: H2 + electron acceptor <=> H+ + reduced electron acceptor
Metals and ions: Fe (the catalytic site is an H-cluster, containing a [4Fe4S] subcluster and a [2Fe] center); Fe (two ferredoxin type [4Fe4S] clusters, termed F-clusters and a catalytic H-cluster)
Inhibitors (-): CO; O2 (irreversible inactivation)
Purification: aerobically purified hydrogenase is inactive and requires reductive activation

Sapra, R.; Verhagen, M.F.; Adams, M.W. Purification and characterization of a membrane-bound hydrogenase from the hyperthermophilic archaeon Pyrococcus furiosus (2000), J. Bacteriol., 182, 3423-3428.
Organisms: Pyrococcus furiosus
Protein: strain DSM 3638
Substrates and products: H2 + electron acceptor <=> H+ + reduced electron acceptor (methyl viologen as electron acceptor); H2 + electron acceptor <=> H+ + reduced electron acceptor (benzyl viologen as electron acceptor); H2 + electron acceptor <=> H+ + reduced electron acceptor (NADP+ as electron acceptor); ferredoxin is not an efficient electron carrier for both hydrogenases
Cofactors: NADPH
Metals and ions: Fe (4 Fe-atoms per mol hydrogenase); Ni (1 Ni atom per mol, redox active Ni-site)
Inhibitors (-): O2 (50% loss of H2 evolution activity after 3 h)
Specific activity: 0.004 µmol/min/mg (hydrogen oxidation, benzyl viologen as electron acceptor); 9.4 µmol/min/mg (hydrogen evolution, reduced methyl viologen as electron donor)
Localisation: membrane
Subunits: dimer (alpha, beta, 1 * 40000 + 1 * 20000, SDS-PAGE)
Molecular weight: 20000 Da (alpha, beta, 1 * 40000 + 1 * 20000, SDS-PAGE); 40000 Da (alpha, beta, 1 * 40000 + 1 * 20000, SDS-PAGE)
Thermal stability: 100 °C (50% inactivation after 30 min)
Oxidation stability: rapid inactivation under aerobic conditions
Purification: under anaerobic conditions, solubilized with n-dodecyl-beta-D-maltoside

Ueno, Y.; Kurano, N.; Miyachi, S. Purification and characterization of hydrogenase from the marine green alga, Chlorococcum littorale (1999), FEBS Lett., 443, 144-148.
Organisms: Alvikia littoralis
Natural substrates and products: H2 + oxidized ferredoxin <=> H+ + reduced ferredoxin
Substrates and products: H2 + oxidized methyl viologen <=> H+ + reduced methyl viologen
Inhibitors (-): O2 (95% activity loss, few min at 4°C)
KM: 0.00068 mM for oxidized ferredoxin; 0.5 mM for oxidized methyl viologen
Specific activity: 75.7 µmol/min/mg (hydrogen evolution, reduced methyl viologen as electron donor)
Molecular weight: 55000 Da (SDS-PAGE); 57000 Da (gel filtration)
pH optimum: 7.5
Temperature optimum: 50 °C
Purification: partially

Garcin, E.; Vernede, X.; Hatchikian, E.C.; Volbeda, A.; Frey, M.; Fontecilla-Camps, J.C. The crystal structure of a reduced [NiFeSe] hydrogenase provides an image of the activated catalytic center (1999), Structure, 7, 557-566.
Organisms: Desulfomicrobium baculatum
Metals and ions: Fe (3 [4Fe4S] clusters in the small unit); Ni; Se (the large subunit contains a selenocysteine)
Subunits: dimer (1 * 49000 + 1 * 26000, SDS-PAGE)
Molecular weight: 26000 Da (1 * 49000 + 1 * 26000, SDS-PAGE); 49000 Da (1 * 49000 + 1 * 26000, SDS-PAGE)
Crystal structure: 2.15 A resolution, reduced, active form

Romao, C.V.; Pereira, I.A.; Xavier, A.V.; LeGall, J.; Teixeira, M. Characterization of the [NiFe] hydrogenase from the sulfate reducer Desulfovibrio vulgaris Hildenborough (1997), Biochem. Biophys. Res. Commun., 240, 75-79.
Organisms: Desulfovibrio vulgaris, Desulfovibrio vulgaris Hildenborough ATCC 29579
Metals and ions: Fe (12 iron atoms per heterodimer, one [3Fe4S] and two [4Fe4S] cluster) [Desulfovibrio vulgaris]; Ni (1 atom per mol enzyme) [Desulfovibrio vulgaris]
Specific activity: 89 µmol/min/mg (hydrogen production, methyl viologen as electron donor) [Desulfovibrio vulgaris]; 174 µmol/min/mg (hydrogen oxidation, benzyl viologen as electron acceptor) [Desulfovibrio vulgaris]
Localisation: membrane [Desulfovibrio vulgaris]
Subunits: dimer (1 * 66400 + 1 * 32300, SDS-PAGE) [Desulfovibrio vulgaris]
Molecular weight: 32300 Da (1 * 66400 + 1 * 32300, SDS-PAGE) [Desulfovibrio vulgaris]; 66400 Da (1 * 66400 + 1 * 32300, SDS-PAGE) [Desulfovibrio vulgaris]

Dobrindt, U.; Blaut, M. Purification and characterization of a membrane-bound hydrogenase from Sporomusa sphaeroides involved in energy-transducing electron transport (1996), Arch. Microbiol., 165, 141-147.
Organisms: Sporomusa sphaeroides
Protein: strain DSM 2875
Substrates and products: H2 + electron acceptor <=> H+ + reduced electron acceptor (cytochrome b as electron acceptor); H2 + electron acceptor <=> H+ + reduced electron acceptor (methyl viologen as electron acceptor); H2 + electron acceptor <=> H+ + reduced electron acceptor (benzyl viologen as electron acceptor)
Metals and ions: Fe (15.6 mol iron per mol enzyme); Ni (0.6 mol per mol enzyme)
KM: 0.341 mM for H2
kcat: 0.683 s-1 for H2
Specific activity: 19.8 µmol/min/mg (hydrogen oxidation, benzyl viologen as electron acceptor)
Localisation: membrane (cytoplasmic)
Subunits: dimer (1 * 65000 + 1 * 37000, SDS-PAGE)
Molecular weight: 37000 Da (1 * 65000 + 1 * 37000, SDS-PAGE); 65000 Da (1 * 65000 + 1 * 37000, SDS-PAGE); 122000 Da (native PAGE); 130000 Da (gel filtration)
pH optimum: 8
Temperature optimum: 65 °C
Purification: purified under aerobic conditions, requires reductive activation

Fischer, J.; Quentmeier, A.; Kostka, S.; Kraft, R.; Friedrich, C.G. Purification and characterization of the hydrogenase from Thiobacillus ferrooxidans (1996), Arch. Microbiol., 165, 289-296.
Organisms: Acidithiobacillus ferrooxidans, Acidithiobacillus ferrooxidans ATC 19859
Substrates and products: H2 + electron acceptor <=> H+ + reduced electron acceptor (ferricyanide as electron acceptor) [Acidithiobacillus ferrooxidans, Acidithiobacillus ferrooxidans ATC 19859]; H2 + electron acceptor <=> H+ + reduced electron acceptor (methylene blue as electron acceptor) [Acidithiobacillus ferrooxidans, Acidithiobacillus ferrooxidans ATC 19859]
Metals and ions: Fe (6.02 mol per mol enzyme) [Acidithiobacillus ferrooxidans]; Ni (0.72 mol per mol enzyme) [Acidithiobacillus ferrooxidans]
Specific activity: 6.02 µmol/min/mg (hydrogen oxidation, methylene blue as electron acceptor) [Acidithiobacillus ferrooxidans]
Subunits: dimer (1 * 64000 + 1 * 34000, SDS-PAGE) [Acidithiobacillus ferrooxidans]
Molecular weight: 34000 Da (1 * 64000 + 1 * 34000, SDS-PAGE) [Acidithiobacillus ferrooxidans]; 64000 Da (1 * 64000 + 1 * 34000, SDS-PAGE) [Acidithiobacillus ferrooxidans]; 100000 Da (native PAGE) [Acidithiobacillus ferrooxidans]
pH optimum: 9 [Acidithiobacillus ferrooxidans]
Temperature optimum: 49 °C [Acidithiobacillus ferrooxidans]

Yanke, L.J.; Bryant, R.D.; Laishley, E.J. Hydrogenase I of Clostridium pasteurianum functions as a novel selenite reductase (1995), Anaerobe, 1, 61-67.
Organisms: Clostridium pasteurianum, Clostridium pasteurianum W5
Substrates and products: (SeO3)2- + H2 + ? -> Se + H2O + ? (methyl viologen and benzyl viologen as electron acceptors) [Clostridium pasteurianum, Clostridium pasteurianum W5]; (TeO3)2- + H2 + ? -> Te + H2O + ? (methyl viologen as electron acceptor) [Clostridium pasteurianum, Clostridium pasteurianum W5]
Inhibitors (-): CuSO4 (inhibition of hydrogenase and selenite reduction activity) [Clostridium pasteurianum]; O2 [Clostridium pasteurianum]
Specific activity: 94 µmol/min/mg (hydrogen mediated selenite reduction) [Clostridium pasteurianum]; 98.6 µmol/min/mg (hydrogen oxidation, methyl viologen as electron acceptor) [Clostridium pasteurianum]

Kemner, J.M.; Zeikus, J.G. Purification and characterization of membrane-bound hydrogenase from Methanosarcina barkeri MS (1994), Arch. Microbiol., 161, 47-54.
Organisms: Methanosarcina barkeri, Methanosarcina barkeri MS / DSM 800
Substrates and products: H2 + electron acceptor <=> H+ + reduced electron acceptor (methylene blue as electron acceptor) [Methanosarcina barkeri, Methanosarcina barkeri MS / DSM 800]; H2 + electron acceptor <=> H+ + reduced electron acceptor (cytochrome b as electron acceptor) [Methanosarcina barkeri, Methanosarcina barkeri MS / DSM 800]; H2 + electron acceptor <=> H+ + reduced electron acceptor (methyl viologen as electron acceptor) [Methanosarcina barkeri, Methanosarcina barkeri MS / DSM 800]; H2 + electron acceptor <=> H+ + reduced electron acceptor (phenosafranine as electron acceptor) [Methanosarcina barkeri, Methanosarcina barkeri MS / DSM 800]; H2 + electron acceptor <=> H+ + reduced electron acceptor (benzyl viologen as electron acceptor) [Methanosarcina barkeri, Methanosarcina barkeri MS / DSM 800]
Metals and ions: Fe (8 mol per mol enzyme) [Methanosarcina barkeri]; Ni (0.5 mol per mol enzyme) [Methanosarcina barkeri]
Inhibitors (-): CO (both activities are inhibited) [Methanosarcina barkeri]
KM: 5.6 mM for H2 [Methanosarcina barkeri]
Specific activity: 0.69 µmol/min/mg (hydrogen oxidation, methylene blue as electron acceptor) [Methanosarcina barkeri]; 7.8 µmol/min/mg (hydrogen oxidation, phenosafranine as electron acceptor) [Methanosarcina barkeri]; 45 µmol/min/mg (hydrogen production, methyl viologen as electron donor) [Methanosarcina barkeri]; 96 µmol/min/mg (hydrogen oxidation, benzyl viologen as electron acceptor) [Methanosarcina barkeri]; 120 µmol/min/mg (hydrogen oxidation, methyl viologen as electron acceptor) [Methanosarcina barkeri]
Subunits: dimer (alpha, beta, 1 * 57000 + 1 * 35000, SDS-PAGE) [Methanosarcina barkeri]
Molecular weight: 35000 Da (alpha, beta, 1 * 57000 + 1 * 35000, SDS-PAGE) [Methanosarcina barkeri]; 57000 Da (alpha, beta, 1 * 57000 + 1 * 35000, SDS-PAGE) [Methanosarcina barkeri]; 98000 Da (gel filtration) [Methanosarcina barkeri]

Ma, K.; Schicho, R.N.; Kelly, R.M.; Adams, M.W.W. Hydrogenase of the hyperthermophile Pyrococcus furiosus is an elemental sulfur reductase or sulfhydrogenase: Evidence for a sulfur-reducing hydrogenase ancestor (1993), Proc. Natl. Acad. Sci. USA, 90, 5341-5344.
Organisms: Pyrococcus furiosus
Protein: strain DSM 3638
Substrates and products: S + NADPH -> H2S + NADP+
Activators (+): rubredoxin (3fold increase of sulfur reductase activity at pH 7.6)
pH optimum: 8 (hydrogen oxidation); 8.4 (sulfur reductase activity)
Temperature optimum: 80 °C (sulfur reductase activity); 95 °C (above 95°C, hydrogen oxidation)

Happe, T.; Naber, J.D. Isolation, characterization and N-terminal amino acid sequence of hydrogenase from the green alga Chlamydomonas reinhardtii (1993), Eur. J. Biochem., 214, 475-481.
Organisms: Chlamydomonas reinhardtii, Chlamydomonas reinhardtii 137 C(+)
Natural substrates and products: H2 + oxidized ferredoxin <=> H+ + reduced ferredoxin [Chlamydomonas reinhardtii, Chlamydomonas reinhardtii 137 C(+)]
Substrates and products: H+ + reduced methyl viologen -> H2 + oxidized methyl viologen [Chlamydomonas reinhardtii, Chlamydomonas reinhardtii 137 C(+)]; H2 + electron acceptor <=> H+ + reduced electron acceptor (methyl viologen as electron acceptor) [Chlamydomonas reinhardtii, Chlamydomonas reinhardtii 137 C(+)]
Metals and ions: Fe (4 atoms per mol enzyme) [Chlamydomonas reinhardtii]
KM: 0.035 mM for oxidized ferredoxin [Chlamydomonas reinhardtii]; 0.83 mM for methyl viologen [Chlamydomonas reinhardtii]
Specific activity: 935 µmol/min/mg (hydrogen production, reduced methyl viologen as electron donor) [Chlamydomonas reinhardtii]
Molecular weight: 48000 Da (SDS- and native PAGE) [Chlamydomonas reinhardtii]
pH optimum: 6.9 (hydrogen evolution) [Chlamydomonas reinhardtii]
Temperature optimum: 60 °C (hydrogen evolution) [Chlamydomonas reinhardtii]
Storage: -80°C, several weeks, strictly anaerobical storage [Chlamydomonas reinhardtii]; 5°C, 5 d, strictly anaerobical storage [Chlamydomonas reinhardtii]
Oxidation stability: rapid inactivation under aerobic conditions [Chlamydomonas reinhardtii]

George, G.N.; Prince, R.C.; Stockley, K.E.; Adams, M.W.W. X-ray-absorption-spectroscopic evidence for a novel iron cluster in hydrogenase II from Clostridium pasteurianum [published erratum appears in Biochem J 1989 Aug 1;261(3):following 1061] (1989), Biochem. J., 259, 597-600.
Organisms: Clostridium pasteurianum
Metals and ions: Fe three different iron-sulfur-clusters, 2 [4Fe4S]-clusters and a H-cluster
Organism: hydrogenase II, uptake hydrogenase

Macor, K.A.; Czernuszewicz, R.S.; Adams, M.W.W.; Spiro, T.G. An investigation of hydrogenase I and hydrogenase II from Clostridium pasteurianum by resonance Raman spectroscopy. Evidence for a [2Fe-2S] cluster in hydrogenase I (1987), J. Biol. Chem., 262, 9945-9947.
Organisms: Clostridium pasteurianum
Protein: hydrogenase II, uptake hydrogenase; hydrogenase I, bidirectional hydrogenase
Substrates and products: H2 + electron acceptor <=> H+ + reduced electron acceptor

Adams, M.W.W.; Mortenson, L.E. The physical and catalytic properties of hydrogenase II of Clostridium pasteurianum. A comparison with hydrogenase I (1984), J. Biol. Chem., 259, 7045-7055.
Organisms: Clostridium pasteurianum, Clostridium pasteurianum W5
Protein: hydrogenase II, uptake hydrogenase; hydrogenase I, bidirectional hydrogenase [Clostridium pasteurianum]
Natural substrates and products: H2 + oxidized ferredoxin <=> H+ + reduced ferredoxin [Clostridium pasteurianum, Clostridium pasteurianum W5]
Substrates and products: H+ + reduced ferredoxin <=> H2 + oxidized ferredoxin [Clostridium pasteurianum]; H+ + reduced methyl viologen <=> H2 + oxidized methyl viologen [Clostridium pasteurianum]; H2 + electron acceptor -> H+ + reduced electron acceptor (methylene blue as electron acceptor) [Clostridium pasteurianum, Clostridium pasteurianum W5]; H2 + electron acceptor -> H+ + reduced electron acceptor (methyl viologen as electron acceptor) [Clostridium pasteurianum, Clostridium pasteurianum W5]; H2 + oxidized methyl viologen <=> H+ + reduced methyl viologen [Clostridium pasteurianum, Clostridium pasteurianum W5]; H2 + oxidized methylene blue <=> H+ + reduced methylene blue [Clostridium pasteurianum, Clostridium pasteurianum W5]
Metals and ions: Fe (hydrogenase I contains 12 atoms per mol enzyme and hydrogenase II 8 atoms per mol enzyme) [Clostridium pasteurianum]
Inhibitors (-): 2,2'-bipyridyl (66% activity at 1 mM) [Clostridium pasteurianum]; CO (hydrogenase I is readily inhibited, hydrogenase II is irreversibly inactivated) [Clostridium pasteurianum]; CuSO4 (0% activity at 1 mM) [Clostridium pasteurianum]; o-phenanthroline (36% activity at 1 mM) [Clostridium pasteurianum]; O2 (50% activity loss after 2 min) [Clostridium pasteurianum]; phenylmethanesulfonyl fluoride (61% activity at 1 mM) [Clostridium pasteurianum]
KM: 0.05 mM for reduced ferredoxin (hydrogen evolution, hydrogenase I) [Clostridium pasteurianum]; 0.05 mM for reduced ferredoxin (hydrogenase I, at pH 8.0 and 30°C) [Clostridium pasteurianum]; 0.13 mM for reduced ferredoxin (hydrogen evolution, hydrogenase II) [Clostridium pasteurianum]; 0.13 mM for reduced ferredoxin (hydrogenase II, at pH 8.0 and 30°C) [Clostridium pasteurianum]; 0.18 mM for oxidized methylene blue (hydrogen oxidation, hydrogenase I) [Clostridium pasteurianum]; 0.18 mM for oxidized methylene blue (hydrogenase I, at pH 8.0 and 30°C) [Clostridium pasteurianum]; 0.31 mM for oxidized methyl viologen (hydrogen evolution, hydrogenase II) [Clostridium pasteurianum]; 0.31 mM for oxidized methyl viologen (hydrogenase II, at pH 8.0 and 30°C) [Clostridium pasteurianum]; 0.4 mM for oxidized methylene blue (hydrogen oxidation, hydrogenase II) [Clostridium pasteurianum]; 0.4 mM for oxidized methylene blue (hydrogenase II, at pH 8.0 and 30°C) [Clostridium pasteurianum]; 5 mM for oxidized methyl viologen (hydrogen oxidation, hydrogenase I) [Clostridium pasteurianum]; 5 mM for oxidized methyl viologen (hydrogenase I, at pH 8.0 and 30°C) [Clostridium pasteurianum]; 5.7 mM for oxidized methyl viologen (hydrogen oxidation, hydrogenase II) [Clostridium pasteurianum]; 5.7 mM for oxidized methyl viologen (hydrogenase II, at pH 8.0 and 30°C) [Clostridium pasteurianum]; 6.25 mM for oxidized methyl viologen (hydrogen evolution, hydrogenase I) [Clostridium pasteurianum]; 6.25 mM for oxidized methyl viologen (hydrogenase I, at pH 8.0 and 30°C) [Clostridium pasteurianum]
pH optimum: 5.8 (hydrogen evolution, hydrogenase II) [Clostridium pasteurianum]; 6.3 (hydrogen evolution, hydrogenase I) [Clostridium pasteurianum]; 7 (hydrogenase II, hydrogen oxidation, methylene blue as electron acceptor) [Clostridium pasteurianum]; 9.1 (hydrogen evolution, hydrogenase II) [Clostridium pasteurianum]; 9.8 (hydrogenase I, hydrogen oxidation) [Clostridium pasteurianum]; 10.5 (hydrogenase II, hydrogen oxidation, methylene blue as electron acceptor) [Clostridium pasteurianum]
Storage: -180°C, 4 months, 100% activity [Clostridium pasteurianum]

Adams, M.W.W.; Mortenson, L.E. The purification of hydrogenase II (uptake hydrogenase) from the anaerobic N2-fixing bacterium Clostridium pasteurianum (1984), Biochim. Biophys. Acta, 766, 51-61.
Organisms: Clostridium pasteurianum
Protein: hydrogenase II, uptake hydrogenase
Substrates and products: H2 + electron acceptor -> H+ + reduced electron acceptor (methylene blue as electron acceptor)
Metals and ions: Fe (hydrogenase I contains 12 atoms per mol enzyme and hydrogenase II 8 atoms per mol enzyme)
Specific activity: 11 µmol/min/mg (hydrogen production, methylene blue as electron donor, hydrogenase I); 61 µmol/min/mg (hydrogen oxidation, methylene blue as electron acceptor, hydrogenase I); 2998 µmol/min/mg (hydrogen oxidation, methylene blue as electron acceptor, hydrogenase II)
Subunits: monomer (1 * 53000, hydrogenase II, SDS-PAGE)
Molecular weight: 53000 Da (hydrogenase II, SDS-PAGE)

Chen, J.S.; Blanchard, D.K. Purification and properties of the H2-oxidizing (uptake) hydrogenase of the N2-fixing anaerobe Clostridium pasteurianum W5 (1984), Biochem. Biophys. Res. Commun., 122, 9-16.
Organisms: Clostridium pasteurianum, Clostridium pasteurianum W5
Natural substrates and products: H2 + oxidized ferredoxin <=> H+ + reduced ferredoxin [Clostridium pasteurianum, Clostridium pasteurianum W5]
Substrates and products: H2 + electron acceptor <=> H+ + reduced electron acceptor (methylene blue as electron acceptor) [Clostridium pasteurianum, Clostridium pasteurianum W5]; H2 + electron acceptor <=> H+ + reduced electron acceptor (methyl viologen as electron acceptor) [Clostridium pasteurianum, Clostridium pasteurianum W5]; H2 + electron acceptor <=> H+ + reduced electron acceptor (FAD, FMN or riboflavin as electron acceptor) [Clostridium pasteurianum, Clostridium pasteurianum W5]; H2 + electron acceptor <=> H+ + reduced electron acceptor (benzyl viologen as electron acceptor) [Clostridium pasteurianum, Clostridium pasteurianum W5]
Specific activity: 3.5 µmol/min/mg (hydrogen production, methyl viologen as electron donor, hydrogenase II) [Clostridium pasteurianum]; 17600 µmol/min/mg (hydrogen oxidation, methylene blue as electron acceptor, hydrogenase II) [Clostridium pasteurianum]
Molecular weight: 53000 Da (hydrogenase II, SDS-PAGE) [Clostridium pasteurianum]

Roessler, P.G.; Lien, S. Purification of hydrogenase from Chlamydomonas reinhardtii (1984), Plant Physiol., 75, 705-709.
Organisms: Chlamydomonas reinhardtii, Chlamydomonas reinhardtii 137 C(+)
Natural substrates and products: H2 + oxidized ferredoxin <=> H+ + reduced ferredoxin [Chlamydomonas reinhardtii, Chlamydomonas reinhardtii 137 C(+)]
Substrates and products: H2 + electron acceptor -> H+ + reduced electron acceptor (methyl viologen as electron acceptor) [Chlamydomonas reinhardtii, Chlamydomonas reinhardtii 137 C(+)]; H2 + electron acceptor -> H+ + reduced electron acceptor (sulfonatopropyl viologen, sodium metatungstate and sodium silicotungstate as electron acceptor) [Chlamydomonas reinhardtii, Chlamydomonas reinhardtii 137 C(+)]
Metals and ions: Fe (25.1 atoms per mol) [Chlamydomonas reinhardtii]
KM: 0.01 mM for Ferredoxin (hydrogen evolution) [Chlamydomonas reinhardtii]
Specific activity: 1800 µmol/min/mg (hydrogen production, ferredoxin as electron donor) [Chlamydomonas reinhardtii]
Molecular weight: 45000 Da (gel filtration) [Chlamydomonas reinhardtii]; 47500 Da (SDS-PAGE) [Chlamydomonas reinhardtii]
Thermal stability: 25 °C (50% inactivation after 14 d) [Chlamydomonas reinhardtii]; 55 °C (50% inactivation after 1 h) [Chlamydomonas reinhardtii]
Storage: -20°C, several months, strictly anaerobical storage, little loss of activity [Chlamydomonas reinhardtii]
Oxidation stability: rapid inactivation under aerobic conditions [Chlamydomonas reinhardtii]
Purification: partially, 40% pure [Chlamydomonas reinhardtii]

Schneider, K.; Pinkwart, M.; Jochim, K. Purification of hydrogenases by affinity chromatography on Procion Red-agarose (1983), Biochem. J., 213, 391-398.
Organisms: Clostridium pasteurianum, Clostridium pasteurianum MR 505, Cupriavidus necator, Cupriavidus necator H16 / ATCC 23440 / NCIB 10442 / S-10-1
Protein: hydrogenase II, uptake hydrogenase; hydrogenase I, bidirectional hydrogenase [Clostridium pasteurianum]
Inhibitors (-): Procion red (competitive inhibition, bidirectional hydrogenase) [Cupriavidus necator]
Specific activity: 121 µmol/min/mg (hydrogen oxidation) [Cupriavidus necator]
Purification: Procion Red-agarose purification [Clostridium pasteurianum, Cupriavidus necator]

Van Dijk, C.; Veeger, C. The effects of pH and redox potential on the hydrogen production activity of the hydrogenase from Megasphaera elsdenii (1981), Eur. J. Biochem., 114, 209-219.
Organisms: Megasphaera elsdenii
Substrates and products: H2 + electron acceptor <=> H+ + reduced electron acceptor (methyl viologen as electron acceptor); H2 + electron acceptor <=> H+ + reduced electron acceptor (benzyl viologen as electron acceptor); H2 + oxidized benzyl viologen <=> H+ + reduced benzyl viologen
KM: 5 mM for Oxidized benzyl viologen
pH optimum: 9.7 (hydrogen oxidation with methyl and benzyl viologen)

Khan, S.M.; Klibanov, A.M.; Kaplan, N.O.; Kamen, M.D. The effect of electron carriers and other ligands on oxygen stability of clostridial hydrogenase (1981), Biochim. Biophys. Acta, 659, 457-465.
Organisms: Clostridium pasteurianum
Natural substrates and products: H2 + oxidized ferredoxin <=> H+ + reduced ferredoxin
Substrates and products: H2 + electron acceptor -> H+ + reduced electron acceptor (methyl viologen as electron acceptor)
Inhibitors (-): O2 (50% inactivation after 46 min, in the presence of 0.057 mM ferredoxin, after 11 h 50% inactivation)
Specific activity: 5 µmol/min/mg (hydrogen evolution)
Stability: in aqueous solutions at pH 8.0, under argon, nitrogen or hydrogen atmosphere, stable for many hours
Oxidation stability: rapid inactivation under aerobic conditions